MNXR160476: Pyrodoxine-5-phosphate synthase a

Reaction: 2-Amino-3-oxo-4-phosphonooxybutyrate (MNXM1091685) + NADH (MNXM10) = 4-(phosphooxy)-L-threonine (MNXM759) + NAD(+) (MNXM8)
Not balanced or not checked.
Compounds:
- 2-Amino-3-oxo-4-phosphonooxybutyrate (MNXM1091685; biggM:2a3o4pob)
- NADH (MNXM10; chebi:57945), C21H27N7O14P2, charge -2, SMILES NC(=O)C1=CN([C@@H]2O[C@H](COP(=O)([O-])OP(=O)([O-])OC[C@H]3O[C@@H](N4C=NC5=C4N=CN=C5N)[C@H](O)[C@@H]3O)[C@@H](O)[C@H]2O)C=CC1
- 4-(phosphooxy)-L-threonine (MNXM759; chebi:58452), C4H8NO7P, charge -2, SMILES [NH3+][C@H](C(=O)[O-])[C@H](O)COP(=O)([O-])[O-]
- NAD(+) (MNXM8; chebi:57540), C21H26N7O14P2, charge -1, SMILES NC(=O)C1=CC=C[N+]([C@@H]2O[C@H](COP(=O)([O-])OP(=O)([O-])OC[C@H]3O[C@@H](N4C=NC5=C4N=CN=C5N)[C@H](O)[C@@H]3O)[C@@H](O)[C@H]2O)=C1

The same reaction in each source database:
- BiGG PDX5PSa (Pyrodoxine-5-phosphate synthase a): H+ + Nicotinamide adenine dinucleotide - reduced + 2-Amino-3-oxo-4-phosphonooxybutyrate = Nicotinamide adenine dinucleotide + O-Phospho-4-hydroxy-L-threonine
